Model for TERT promoter mutations, TERT expression and telomerase activation during the pathogenesis of TC
Telomerase reverse transcriptase promoter mutations in thyroid carcinomas: implications in precision oncology—a narrative review. Xiaotian Yuan, et al. Ann Transl Med. 2020 Oct;8(19):1244. PMC7607115, F2

The model for TERT promoter mutations, TERT expression and telomerase activation during the pathogenesis of TC. Oncogenic events target BRAF/RAS for their mutations or RET-PTC/PAX8-PPARγ for their fusion in thyrocytes. These mutations or fusions result in the hyperactivation of the MAPK pathway and drive the thyrocytes to over-proliferate, which in turn leads to premature cell senescence so-called OIS. However, the pituitary gland may secrete increased amounts of TSH, through which TP53 function is inhibited. When this happens, cells bypass senescence or M1 phase and continue to proliferate, causing telomere dysfunction. Shortened telomeres are a key driving-force in triggering TERT promoter mutations and TERT expression. This group of patients with PTC/FTC may undergo M2 crisis and advance to PDTC or ATC or more aggressive PTC/FTC. De novo PDTCs and ATCs are most likely derived from their precursor cells that have undergone M2, and these cells acquire widespread TP53 inactivation and robust upregulation of TERT expression and telomerase activity. However, the majority of PTCs/FTCs lack TERT promoter mutations and many of them do not express TERT, but they have relatively longer telomeres in the tumors, and the disease is indolent. A minority of PTCs/FTCs express TERT mRNA, and a fraction of them undergo M2 crisis and progress. Conceivably, TERT/telomerase-deficient PTCs/FTCs are transformed without experiencing M2 crisis and thus lack significant chromosome aberrations. TERT, telomerase reverse transcriptase; TC, thyroid carcinoma; OIS, oncogene-induced senescence; TSH, thyroid-stimulating hormone; PTC, papillary thyroid carcinoma; FTC, follicular thyroid carcinoma; PDTC, poorly differentiated thyroid carcinoma; ATC, anaplastic thyroid carcinoma.

Automatic matches of the figure's words to Homo sapiens gene names (unchecked): BRAF, TSHR, TP53, TERT, CDKN2A
